Pathway: oxalate degradation
Organism: Escherichia coli (strain UTI89 / UPEC)

Class: Metabolic intermediate degradation

Sub-pathway: CO(2) and formate from oxalate
Step 1 of 2: Formyl-CoA:oxalate CoA-transferase, gene frc (UTI89_C2706), UniProt Q1R8Z2, EC 2.8.3.16
  formyl-CoA + oxalate = oxalyl-CoA + formate [RHEA:16545]
  Evidence for the pathway: by sequence model
